Automatic matches of the figure's words to Homo sapiens gene names (unchecked): AIMP2, NECTIN1, NR1I2, ATP6AP2, MAPK3, MAPK1, CRK, MAPK14, GRAP2, AHSA1, POLDIP2, MAPK11, MAPK12, MAPK13, RELA, SYT1, GORASP1, WNK1, NFKB1, RELB, REL, NFKB2, MAPK8, MAPK9, MAPK10, JUN, FOS

Caption: Epithelial cell recognition of C. albicans. Epithelial cells recognise C. albicans via a two-step process []. Initial recognition of yeast by surface PRRs results in prolonged activation of NF-kB and an early transient activation of MAPK signalling leading to activation of c-Jun through the ERK1/2 and JNK pathways. When the burden of hyphae passes a threshold, recognition of these hyphae triggers a second, prolonged activation of MAPK signalling. This results in activation of MKP1 through the ERK1/2 pathway and c-Fos via p38 signalling. NF-κB and c-Fos then play essential roles in the transcription of cytokines secreted by the epithelial cells, whilst MKP1 acts as a negative regulator to control the activation of JNK and p38 signalling.
Paper: Mucosal Immunity and Candida albicans Infection. David L. Moyes, et al. Clin Dev Immunol. 2011;2011:346307. PMC3137974, F2
Pathway figure: Epithelial cell recognition of C
